Reaction: acetate + 5-methoxytryptamine = melatonin + H2O
Mass and charge balanced.
Compounds:
- acetate (MNXM26; chebi:30089), C2H3O2, charge -1, SMILES CC(=O)[O-]
- 5-methoxytryptamine (MNXM6360; chebi:166874), C11H15N2O, charge 1, SMILES COC1=CC=C2NC=C(CC[NH3+])C2=C1
- melatonin (MNXM726720; chebi:16796), C13H16N2O2, charge 0, SMILES COC1=CC2=C(C=C1)NC=C2CCNC(C)=O
- H2O (WATER; mnx:WATER), H2O, charge 0, SMILES [H]O[H]

The same reaction in each source database:
- MetaCyc: melatonin + H2O => 5-methoxytryptamine + acetate
- Rhea: melatonin + H2O = 5-methoxytryptamine + acetate
- ModelSEED: H2O + Melatonin = Acetate + 5-MeOT

Names: melatonin deacetylase; RXN-11066.c

Source identifiers: MetaCyc RXN-11066, Rhea 67208, ModelSEED rxn21367
MetaNetX MNXR116680
